Altered, Transcription of genes by the androgen receptor leads to anogenital distance (AGD), decreased
Key event relationship 2127, AOP-Wiki
Upstream event: Altered, Transcription of genes by the androgen receptor
Downstream event: anogenital distance (AGD), decreased

Taxa (evidence): human, mouse, rat (high)
Life stages: Fetal to Parturition (high)
Sex: Male (high)

Part of:
- 5α-reductase inhibition leading to short anogenital distance (AGD) in male (mammalian) offspring (AOP 305)
- Androgen receptor (AR) antagonism leading to short anogenital distance (AGD) in male (mammalian) offspring (AOP 306)
- Decreased testosterone synthesis leading to short anogenital distance (AGD) in male (mammalian) offspring (AOP 307)

Description:
During male reproductive development, the androgen receptor (AR) regulates gene transcription in target tissues to induce masculinization. Target tissues include the perineum, the tissue located between the anus and the genitals. This tissue is sexually dimorphic, with males developing the levator ani-bulbocavernosus (LABC) muscle complex in response to androgen signaling. The anogenital distance (AGD) is about twice as long in newborn males than in females in many mammals such mice, rats and humans.
A consequence of reduced androgen action during the masculinization programming window in utero, the male AGD will end up being shorter, approaching female AGD when AR signaling is almost blocked. Measuring of the AGD thus serves as a morphometric biomarker for compromised androgen action during fetal life and is used in OECD test guidelines for assessing endocrine disruption.
This KER refers to a tissue-specific alteration in AR-mediated gene transcription during fetal development leading to a decreased AGD in male offspring. It should be noted that the AR‑mediated transcription operates within a broader developmental context, where timing, tissue specificity, and local signaling environments, including patterning mechanisms and morphogen gradients, jointly determine masculinization outcomes such as AGD. While such contextual influences are acknowledged, the KER remains focused on the androgen‑dependent transcriptional component that drives AGD outcomes.

Evidence collection:
Search in pubmed (14/12-23): (((antiandrogen) OR (androgen receptor) or (AR)) AND ((transcription) OR (transcriptome*) OR (transcriptomics) OR (differentially expressed)) AND ((perineum) OR (anogenital) OR (bulbocavernosus))): 43 hits.
The following inclusion and exclusion criteria were used for screening the titles and abstracts
Inclusion criteria:
- Transcriptional data from perineal tissue after anti-androgenic stressor exposure leading to decreased AGD.
Exclusion criteria:
- Not in English
- Abstracts and other non-full text publications
After screening, two studies were included.

Biological plausibility:
Sexual differentiation initiates during fetal life when a surge in testosterone induces masculinization of a range of tissues and organs (Welsh et al). Testosterone and the more potent metabolite DHT mediate masculinization via activation of the AR; a nuclear transcription factor. Androgens thus induce masculinization via altered AR gene transcription in target tissues. This includes the perineum (Niel et al 2008; Ipulan et al 2014) which can be measured as the AGD and is approximately twice as long in newborn male rodents and humans compared to female (Schwartz et al 2019a). This is also evident in male AR knockout mice which present with an AGD that is indistinguishable from wildtype female littermates (MacLean et al 2008; Notini et al 2005). This AR knockout model disrupts the second zinc finger required for DNA binding, demonstrating that genomic (DNA-binding-dependent) actions of the AR are essential for normal male AGD development.

Empirical evidence:
Current evidence for direct transcriptional changes mediated by AR disruption in the perineum leading to shorter male AGD is limited. Two studies were identified investigating the transcriptional footprint in the perineum after anti-androgen exposure:
Gestational exposure of rats to the 5α-reductase inhibitor finasteride (leading to decreased DHT levels) decreased fetal male AGD with 37% at gestational day (GD) 21. Microarray was used to compare transcriptional profiles between control males, finasteride-exposed males, and control females, revealing a sexually dimorphic transcriptional profile of the perineum, with the profile of finasteride-exposed males being intermediary to the male and female control groups (Schwartz et al 2019b).
Gestational exposure of rats to the AR antagonist triticonazole induced decreased fetal male AGD at GD21 and a differentially expressed set of genes investigated by whole transcriptome sequencing in the perineum at both GD17 and GD21 (Draskau et al 2022).

Taxonomic applicability:
Species
This KER applies to humans, mice, and rats based on biological plausibility. Current empirical evidence is from rat studies only.
Fetal masculinization including the AGD is regulated by androgens interacting with the AR in all mammals, including humans (Murashima et al., 2015; Thankamony et al., 2016), although, the size of the AGD and difference between the sexes vary between species. A large number of studies exist showing that fetal exposure to anti-androgens causes shortened AGD in male rats and mice (Schwartz et al., 2019a). Some epidemiological studies find associations between exposure to anti-androgenic compounds and shorter AGD in boys (Thankamony et al., 2016). However, the associations are not very clear and confidence in the data is limited by conflicting results, possibly due to differences in study design and methods for exposure measurements and analyses. Nevertheless, the KER is considered applicable to humans, based on current understanding of the role of AR activation in fetal masculinization.
Life stage
The length of the AGD is programmed during fetal life during the masculinization programming window. This takes place in rats around embryonic days 15.5-19.5 (GD16-20) and likely gestation weeks 8-14 in humans (Welsh et al., 2008). It should be mentioned that though AGD is believed to be relatively stable throughout life, it can be responsive to postnatal changes in androgen levels (Schwartz et al., 2019a).
Sex
A decrease in the male AGD is a consequence of disrupted androgen action (Welsh et al 2008). While exposure to chemicals during fetal life can also shorten female AGD, the biological significance and the mechanism driving the effect is unknown (Schwartz et al 2019a).

References:
Draskau MK, Schwartz CL, Evrard B, Lardenois A, Pask A, Chalmel F and Svingen T (2022). The anti-androgenic fungicide triticonazole induces region-specific transcriptional changes in the developing rat perineum and phallus. Chemosphere 308(Pt 2):136346. doi: 10.1016/j.chemosphere.2022.136346
Ipulan LA, Suzuki K, Sakamoto Y, Murashima A, Imai Y, Omori A, Nakagata N, Nishinakamura R, Valasek P and Yamada G (2014). Nonmyocytic androgen receptor regulates the sexually dimorphic development of the embryonic bulbocavernosus muscle. Endocrinology 155(7):2467-79. doi: 10.1210/en.2014-1008
MacLean HE, Chiu WS, Notini AJ, Axell AM, Davey RA, McManus JF, Ma C, Plant DR, Lynch GS and Zajac JD (2008). Impaired skeletal muscle development and function in male, but not female, genomic androgen receptor knockout mice. FASEB J 22(8):2676-89. doi: 10.1096/fj.08-105726
Murashima, Aki, Satoshi Kishigami, Axel Thomson, and Gen Yamada. “Androgens and Mammalian Male Reproductive Tract Development.” Biochimica et Biophysica Acta (BBA) - Gene Regulatory Mechanisms 1849, no. 2 (February 2015): 163–70. https://doi.org/10.1016/j.bbagrm.2014.05.020.
Niel L, Willemsen KR, Volante SN and Monks DA (2008). Sexual dimorphism and androgen regulation of satellite cell population in differentiating rat levator ani muscle. Dev Neurobiol 68(1):115-22. doi: 10.1002/dneu.20580
Notini AJ, Davey RA, McManus JF, Bate KL and Zajac JD (2005). Genomic actions of the androgen receptor are required for normal male sexual differentiation in a mouse model. J Mol Endocrinol 35(3):547-55. doi: 10.1677/jme.1.0188
Schwartz CL, Christiansen S, Vinggaard AM, Axelstad M, Hass U and Svingen T (2019a). Anogenital distance as a toxicological or clinical marker for fetal androgen action and risk for reproductive disorders. Arch Toxicol 93(2):253-272. doi: 10.1007/s00204-018-2350-5
Schwartz CL, Vinggaard AM, Christiansen S, Darde TA, Chalmel F and Svingen T (2019b). Distinct Transcriptional Profiles of the Female, Male, and Finasteride-Induced Feminized Male Anogenital Region in Rat Fetuses. Toxicol Sci 169(1):303-311. doi: 10.1093/toxsci/kfz046
Thankamony, A., V. Pasterski, K. K. Ong, C. L. Acerini, and I. A. Hughes. “Anogenital Distance as a Marker of Androgen Exposure in Humans.” Andrology 4, no. 4 (July 2016): 616–25. https://doi.org/10.1111/andr.12156.
Welsh M, Saunders PT, Fisken M, Scott HM, Hutchison GR, Smith LB, Sharpe RM. Identification in rats of a programming window for reproductive tract masculinization, disruption of which leads to hypospadias and cryptorchidism. J Clin Invest 118(4):1479-90. doi: 10.1172/JCI34241